Category: Fertilization
Organism: Homo sapiens
Source: UniProt keyword, keyword

Members (49):
ACTL7A, ACTL9, ASTL, BSPH1, CCDC136, CCDC87, CD46, CD9, DEFB126, ELSPBP1, FCRL3, FCRL5, FETUB, FIMP, GLIPR1L1, HVCN1, HYAL3, IRAG2, IZUMO1, IZUMO1R, LCN6, LHFPL2, LLCFC1, LYZL4, LYZL6, MFGE8, NPM2, OR1D2, OVGP1, PARK7, PLCZ1, PRND, PRSS37, RNASE10, SERPINA5, SLC9B1, SMCP, SPACA6, SPACA7, SPAG1, SPAG8, TEX46, TMEM95, TMPRSS12, WDR54, ZP1, ZP2, ZP3, ZP4